Azinphosmethyl
Homo sapiens, Comparative Toxicogenomics Database, MeSH D001387

Azinphosmethyl results in decreased activity of protein:
- ACHE, CES1, CES2 (PMID 26790371)
- DIO1 (PMID 29228274)

Azinphosmethyl results in increased expression of mRNA:
- BECN1 (PMID 26688254)

Azinphosmethyl metabolite affects the activity of protein:
- TP53 (PMID 35435491)

Interactions in context:
- Azinphosmethyl inhibits the reaction [[6-fluorotestosterone co-treated with Norgestrel] binds to and results in increased activity of AR protein] (PMID 33049310)
- Azinphosmethyl inhibits the reaction [Dihydrotestosterone results in increased expression of AR mRNA] (PMID 21310686)
- Azinphosmethyl binds to and results in increased activity of ESR1 protein (PMID 33049310)
- Azinphosmethyl binds to and results in increased activity of NR1I2 protein (PMID 33049310)
- Azinphosmethyl binds to and results in increased activity of PPARG protein (PMID 33049310)

Effects on cell and tissue processes:
- Azinphosmethyl results in increased killing by host of symbiont cells, in Mouth (PMID 27836847)
- Azinphosmethyl results in increased positive regulation of cell death, in Keratinocytes, Cell Line (PMID 26688254)
- Azinphosmethyl results in increased positive regulation of cell death, in Bronchi, Epithelial Cells, Cell Line (PMID 26688254)
- Azinphosmethyl results in increased positive regulation of vacuole organization, in Keratinocytes, Cell Line (PMID 26688254)
- Azinphosmethyl results in increased positive regulation of vacuole organization, in Bronchi, Epithelial Cells, Cell Line (PMID 26688254)
